Reaction: PMF [side 1] + ciprofloxacin [side 2] = PMF [side 2] + ciprofloxacin [side 1]
Mass and charge balanced. Transport between compartments.
Compounds:
- PMF (MNXM01; mnx:PMF), H, charge 1, SMILES [H+]
- ciprofloxacin (MNXM46876; chebi:100241), C17H18FN3O3, charge 0, SMILES O=C(O)C1=CN(C2CC2)C2=CC(N3CCNCC3)=C(F)C=C2C1=O

The same reaction in each source database:
- ModelSEED: H+ [outside] + Ciprofloxacin [inside] = H+ [inside] + Ciprofloxacin [outside]

Names: ciprofloxacin efflux transport; CPFXNt

Source identifiers: ModelSEED rxn30470
MetaNetX MNXR179223
